L-histidine biosynthesis in Shewanella frigidimarina (strain NCIMB 400)

Class: Amino-acid biosynthesis

Sub-pathway: L-histidine from 5-phospho-alpha-D-ribose 1-diphosphate
Step 1 of 9: ATP phosphoribosyltransferase, gene hisG (Sfri_1720), UniProt Q083J5, EC 2.4.2.17
  1-(5-phospho-beta-D-ribosyl)-ATP + diphosphate = 5-phospho-alpha-D-ribose 1-diphosphate + ATP [RHEA:18473]
  Cofactors: Mg(2+)
  Regulation: Feedback inhibited by histidine.
  Location: Cytoplasm
  Evidence for the pathway: by sequence model
Step 4 of 9: 1-(5-phosphoribosyl)-5-[(5-phosphoribosylamino)methylideneamino] imidazole-4-carboxamide isomerase, gene hisA (Sfri_1715), UniProt Q083K0, EC 5.3.1.16
  1-(5-phospho-beta-D-ribosyl)-5-[(5-phospho-beta-D-ribosylamino)methylideneamino]imidazole-4-carboxamide = 5-[(5-phospho-1-deoxy-D-ribulos-1-ylimino)methylamino]-1-(5-phospho-beta-D-ribosyl)imidazole-4-carboxamide [RHEA:15469]
  Location: Cytoplasm
  Evidence for the pathway: by sequence model
Step 5 of 9: Imidazole glycerol phosphate synthase subunit HisF, gene hisF (Sfri_1714), UniProt Q083K1, EC 4.3.2.10
  5-[(5-phospho-1-deoxy-D-ribulos-1-ylimino)methylamino]-1-(5-phospho-beta-D-ribosyl)imidazole-4-carboxamide + L-glutamine = D-erythro-1-(imidazol-4-yl)glycerol 3-phosphate + 5-amino-1-(5-phospho-beta-D-ribosyl)imidazole-4-carboxamide + L-glutamate + H(+) [RHEA:24793]
  Location: Cytoplasm
  Evidence for the pathway: by sequence model
